Reaction: 3 AH2 + heme b + 3 O2 = Fe(2+) + 3 A + mycobilin b + 3 H2O
Not balanced or not checked.

The same reaction in each source database:
- Rhea: heme b + 3 AH2 + 3 O2 + 2 H(+) = mycobilin b + Fe(2+) + 3 A + 3 H2O

Names: heme oxygenase (mycobilin-producing)
EC numbers: 1.14.99.57 (heme oxygenase (mycobilin-producing))
Source identifiers: Rhea 52236
MetaNetX MNXR169831
